crabp1a, cellular retinoic acid binding protein 1a (Danio rerio)
============================================================

Lipid-related gene in the LIPID MAPS Proteome Database (LMP011516). Gene ID 171479. UniProt Q7T0F4.

Synonyms: crabp1; zgc:110497
Similarity: Belongs to the calycin superfamily. Fatty-acid binding protein (FABP) family.
GO function: lipid binding (IEA); transporter activity (IEA)
Domains: Calycin; Calycin-like; Cytosolic fatty-acid binding; Lipocalin/cytosolic fatty-acid binding domain